Curated chemical-gene interactions, Comparative Toxicogenomics Database
Organism: Bos taurus

The compound results in increased expression of mRNA:
- CYP19A1, FSHR (PMID 16641147)

The compound binds to protein:
- AR (PMID 10435283)

Interactions in context:
- 3,4-dichloroacetanilide inhibits the reaction [the compound binds to AR protein] (PMID 10435283)
- the compound promotes the reaction [[Estradiol co-treated with FSHB protein] results in increased expression of CYP19A1 mRNA] (PMID 16641147)
- [the compound co-treated with Estradiol co-treated with FSHB protein] results in increased expression of FSHR mRNA (PMID 16641147)
- [the compound co-treated with FSHB protein] results in increased expression of FSHR mRNA (PMID 16641147)
- bicalutamide inhibits the reaction [the compound results in increased expression of FSHR mRNA] (PMID 16641147)
- [the compound co-treated with Colforsin] results in increased expression of FSHR mRNA (PMID 16641147)
- [the compound co-treated with Estradiol co-treated with Colforsin] results in increased expression of FSHR mRNA (PMID 16641147)
- [the compound co-treated with Estradiol] results in increased expression of FSHR mRNA (PMID 16641147)

Compound: Dihydrotestosterone (MeSH D013196)
